Terpenoid blend (QRD 460 - Mixture of d-limonene, a-terpene, p-cymene): biotransformation pathway (enviPath, Eawag-Soil (single-step))

From the literature review and the fugacity modelling, it is clear that the fate of QRD 460 has limited relevance for the soil compartment. To further support the position that the fate of QRD 460 in soil is of low relevance, an aerobic rate of degradation soil study was performed on the individual terpenes in QRD 460. This is a non-standard study because the terpenes in QRD 460 volatilise rapidly and this places constraints on the methodology of all the usual guideline studies. The soil degradation study was performed to GLP and it can be concluded that all QRD 460 components, alpha-terpinene, p-cymene and d-limonene, evaporated rapidly from the soil into the trapping solution.